Published model iPP668: Carnitine shuttle
Organism: an organism that the file does not name
1 reaction.
The model file names no subsystems; reactions are grouped by the subsystem or pathway that their identifiers have in BiGG, VMH, KEGG or MetaCyc, so a group may be only a fragment of its pathway.

1. Carnitine O acetyltransferase (CSNATr), EC 2.3.1.7
   accoa + crn <-> acrn + coa  (cytoplasm)